# Il1rap-Il1rl1-Il33 complex
Organism: Mus musculus
Source: CORUM 5.0

Subunits:
- Il1rap
- Il1rl1
- Il33